Immune regulatory checkpoints in cancer immunotherapy
Immunotherapy for colorectal cancer. Shigeo Koido, et al. World J Gastroenterol. 2013 Dec 14;19(46):8531-8542. PMC3870498, Figure 3

Immune regulatory checkpoints in cancer immunotherapy. Cytotoxic T lymphocyte-associated antigen 4 (CTLA-4) and programmed cell death protein 1 (PD1) are two well-described co-inhibitory molecules that are expressed on naïve or memory T cells and decrease antitumor immune responses. The CTLA-4-mediated immune checkpoint is induced in T cells at the initial response to antigen (early activation phase). After the T cell receptor (TCR) is triggered by antigen encounter, CTLA-4 is transported to the surface of naïve or memory T cells. In contrast, the major role of the PD1 pathway is not at the initial T cell activation stage but rather the regulation of inflammatory responses by effector T cells that recognize antigen in peripheral tissue cells. Thus, PD-1 is highly expressed by antigen-specific cytotoxic T lymphocytes (CTLs) in malignancies and is associated with impaired T-cell function. The best-characterized signal for PD1 ligand 1 (PD-L1) induction is interferon-γ (IFN-γ), which is predominantly produced by Th1 cells. Although PD-L2 expression is limited to dendritic cells (DCs) and macrophages, PD-L1 is broadly expressed in tissues and is considered a molecular shield that protects cells from auto-reactive attack. In some tumors, PDL1 is not constitutively expressed but is induced in response to inflammatory signals that are produced by an active antitumor immune response. Loading DCs with soluble PD1 decreases their function. Therefore, antibodies can be used to block inhibitory ligand:receptor interactions by acting on tumor cells, DCs (e.g., anti-PD-L1) or T cells (e.g., anti-CTLA-4 or anti-PD1). Combining the blockade of multiple inhibitory pathways synergistically decreases T cell anergy and improves T cell responsiveness against tumors.
